A biochemical reaction

## Equation
NADPH + H2O <=> NADH + Orthophosphate

## Compounds
  H2O (C00001, H2O)
  NADH (C00004, C21H29N7O14P2)
  NADPH (C00005, C21H30N7O17P3)
  Orthophosphate (C00009, H3PO4)

## Substrate-product pairs
  NADH / NADPH (RC00078)

Name of this reaction: NADPH 2'-phosphohydrolase
KEGG reaction R12587

## Enzymes
  nocturnin (EC 3.1.3.108)
